One subsystem of iWFL_1372, a genome-scale metabolic model of Escherichia coli W: 8 reactions and 8 genes.

1. Tartrate facilitated transport periplasm
   L-tartrate [periplasm] ⇌ L-tartrate [cytosol]

2. Aminoimidazole riboside facilitated transport periplasm
   Aminoimidazole-riboside [periplasm] ⇌ Aminoimidazole-riboside [cytosol]

3. 4 hydroxyphenylacetate transport in via proton symport periplasm
   4-Hydroxyphenylacetate [periplasm] + H+ [periplasm] → 4-Hydroxyphenylacetate [cytosol] + H+ [cytosol]
   Genes: yegW [ECW_m2302]

4. L cystine uptake via ABC system periplasm, EC 3.6.3.21
   ATP [cytosol] + L Cystine [periplasm] + H2O [cytosol] → ADP [cytosol] + L Cystine [cytosol] + H+ [cytosol] + Phosphate [cytosol]

5. Protoheme transport via ABC system (periplasm), EC 3.6.3.41
   ATP [cytosol] + H2O [cytosol] + Protoheme [cytosol] → ADP [cytosol] + H+ [cytosol] + Protoheme [periplasm] + Phosphate [cytosol]
   Genes: tgt [ECW_m0475] and yajC [ECW_m0476] and secD [ECW_m0477]

6. Oxaloacetate transport via proton symport 2 H  periplasm
   2 H+ [periplasm] + Oxaloacetate [periplasm] → 2 H+ [cytosol] + Oxaloacetate [cytosol]
   Genes: rhtA [ECW_m0869]

7. Cellobiose transport via PEPPyr  periplasm
   Cellobiose [periplasm] + Phosphoenolpyruvate [cytosol] → Cellobiose 6 phosphate [cytosol] + Pyruvate [cytosol]
   Genes: leuO [ECW_m0076] and bcgF [ECW_m1665] and bcgE [ECW_m1666]

8. Salicin transport via PEPPyr  periplasm
   Phosphoenolpyruvate [cytosol] + Salicin [periplasm] → Pyruvate [cytosol] + Salicin 6-phosphate [cytosol]
   Genes: leuO [ECW_m0076] and bcgF [ECW_m1665] and bcgE [ECW_m1666]

Genes: yegW, tgt, yajC, secD, rhtA, leuO, bcgF, bcgE

Subsystem: Transport Inner Membrane